Regulon: DVU1063 regulon
Species: Desulfovibrio vulgaris Hildenborough
Database: RegPrecise 3
Biological process: Motility
Regulator family: Fis
Regulog: DVU1063 - Desulfovibrionales
Regulator type: Transcription factor
Regulation mode: activator
Size: 19 genes in 11 operons
Method: comparative genomics reconstruction; positions are relative to the first gene's start codon

Regulated operons:
Operon flgB-flgC-fliE-fliF-fliG-fliH-fliI
  Site: GGCAACGTCTGCC at -41 (score 4)
  flgB (DVU0316): Flagellar basal-body rod protein FlgB
  flgC (DVU0315): Flagellar basal-body rod protein FlgC
  fliE (DVU0314): Flagellar hook-basal body complex protein FliE
  fliF (DVU0313): Flagellar M-ring protein FliF
  fliG (DVU0312): Flagellar motor switch protein FliG
  fliH (DVU0311): Flagellar assembly protein FliH
  fliI (DVU0310): flagellar protein export ATPase FliI
Operon DVU1880
  Site: GGCAACCACTGCC at -26 (score 3.8)
  DVU1880: hypothetical protein
Operon DVU1805
  Site: GGAAAAAACTGCC at -154 (score 4.7)
  DVU1805: diguanylate cyclase
Operon flgD-flgE
  Site: GGCAGATTCTGCC at -49 (score 4.8)
  flgD (DVU1444): Flagellar basal-body rod modification protein FlgD
  flgE (DVU1443): Flagellar hook protein FlgE
Operon flgE
  Site: GGAATATTCTGCC at -27 (score 4.7)
  flgE (DVU0307): Flagellar hook protein FlgE
Operon DVU0318
  Site: GGAAGGAGTTGCC at -255 (score 4.2)
  DVU0318: TPR domain protein
Operon DVU0320
  Site: GGAAAACCCTGCC at -23 (score 4)
  DVU0320: hypothetical protein
Operon DVU1032
  Site: GGCAGTTTTTTCC at -118 (score 4.7)
  DVU1032: Conserved hypothetical protein
Operon fliK
  Sites: GGCAACACTTGCC at -108 (score 4.3); TGAAAATTCTTCC at 1 (score 4.4)
  fliK (DVU1445): Flagellar hook-length control protein FliK
Operon flaB1
  Sites: TGCAAAAATTTCC at -193 (score 4.3); GGCAAGTGGTGCC at -119 (score 3.8)
  flaB1 (DVU1441): Flagellin protein FlaA
Operon fliD-fliS
  Site: GGCAAAAACTTCC at -29 (score 4.7)
  fliD (DVU0863): Flagellar hook-associated protein FliD
  fliS (DVU0862): Flagellar biosynthesis protein FliS
